Reaction: 9-Hydroxy-10-O-D-glucuronoside-12Z-octadecenoate + UDP = UDP-alpha-D-glucuronate + 9,10-dihydroxy-(12Z)-octadecenoate + H(+)
Mass and charge balanced.
Compounds:
- 9-Hydroxy-10-O-D-glucuronoside-12Z-octadecenoate (MNXM1102003; chebi:176174), C24H42O10, charge 0, SMILES CCCCC/C=C\C[C@H](O[C@H]1O[C@H](C(=O)O)[C@H](O)[C@H](O)[C@@H]1O)[C@@H](O)CCCCCCCC(=O)O
- UDP (MNXM1102128; chebi:58223), C9H11N2O12P2, charge -3, SMILES O=C1C=CN([C@@H]2O[C@H](COP(=O)([O-])OP(=O)([O-])[O-])[C@@H](O)[C@H]2O)C(=O)N1
- UDP-alpha-D-glucuronate (MNXM1104890; chebi:58052), C15H19N2O18P2, charge -3, SMILES O=C1C=CN([C@@H]2O[C@H](COP(=O)([O-])OP(=O)([O-])O[C@H]3O[C@H](C(=O)[O-])[C@@H](O)[C@H](O)[C@H]3O)[C@@H](O)[C@H]2O)C(=O)N1
- 9,10-dihydroxy-(12Z)-octadecenoate (MNXM1371823; chebi:84027), C18H33O4, charge -1, SMILES CCCCC/C=C\CC(O)C(O)CCCCCCCC(=O)[O-]
- H(+) (MNXM1; mnx:PROTON), H, charge 1, SMILES [H+]

The same reaction in each source database:
- BiGG: H+ + UDP C9H11N2O12P2 + 9-hydroxy-10-O-D-glucuronoside-12Z-octadecenoate = UDP-D-glucuronate + 9,10-hydroxyoctadec-12(Z)-enoate

Names: RE3261

Source identifiers: BiGG RE3261R
MetaNetX MNXR103856
